Equation: 4-hydroxy-2,5-dimethyl-furan-3(2H)-one + NADP(+) = 4-hydroxy-5-methyl-2-methylenefuran-3(2H)-one + NADPH + H(+)
Participants:
- 4-hydroxy-2,5-dimethyl-furan-3(2H)-one [4-hydroxy-2,5-dimethylfuran-3-one]: CHEBI:76247; formula C6H8O3, charge 0; SMILES CC1=C(O)C(=O)C(C)O1
- NADP(+) [NADP(3−)]: CHEBI:58349; formula C21H25N7O17P3, charge -3; SMILES NC(=O)c1ccc[n+]([C@@H]2O[C@H](COP(=O)([O-])OP(=O)([O-])OC[C@H]3O[C@@H](n4cnc5c(N)ncnc54)[C@H](OP(=O)([O-])[O-])[C@@H]3O)[C@@H](O)[C@H]2O)c1
- 4-hydroxy-5-methyl-2-methylenefuran-3(2H)-one [4-hydroxy-5-methyl-2-methylenefuran-3-one]: CHEBI:76245; formula C6H6O3, charge 0; SMILES C=C1OC(C)=C(O)C1=O
- NADPH [NADPH(4−)]: CHEBI:57783; formula C21H26N7O17P3, charge -4; SMILES NC(=O)C1=CN([C@@H]2O[C@H](COP(=O)([O-])OP(=O)([O-])OC[C@H]3O[C@@H](n4cnc5c(N)ncnc54)[C@H](OP(=O)([O-])[O-])[C@@H]3O)[C@@H](O)[C@H]2O)C=CC1
- H(+) [hydron]: CHEBI:15378; formula H, charge 1; SMILES [H+]
Reaction SMILES (left to right): CC1=C(O)C(=O)C(C)O1.NC(=O)C1=CC=C[N+]([C@@H]2O[C@H](COP(=O)([O-])OP(=O)([O-])OC[C@H]3O[C@@H](N4C=NC5=C4N=CN=C5N)[C@H](OP(=O)([O-])[O-])[C@@H]3O)[C@@H](O)[C@H]2O)=C1>>C=C1OC(C)=C(O)C1=O.NC(=O)C1=CN([C@@H]2O[C@H](COP(=O)([O-])OP(=O)([O-])OC[C@H]3O[C@@H](N4C=NC5=C4N=CN=C5N)[C@H](OP(=O)([O-])[O-])[C@@H]3O)[C@@H](O)[C@H]2O)C=CC1.[H+]
Status: approved, chemically balanced.

Enzymes curated in Swiss-Prot (4 proteins, 3 organisms):
- Fragaria ananassa (Strawberry) (Fragaria chiloensis x Fragaria virginiana): EO (Q84V25; experimental; PMID:16517758, PMID:17636940); EO (Q941I0; experimental; PMID:16517758, PMID:23589283)
- Solanum lycopersicum (Tomato) (Lycopersicon esculentum): EO (K4BW79; experimental; PMID:16517758)
- Fragaria vesca (Woodland strawberry) (Potentilla vesca): EO (O23939; by similarity)

Literature: PMID:23589283, PMID:27865643, PMID:16517758, PMID:17636940

Enzyme classification: EC 1.3.1.105, 2-methylene-furan-3-one reductase
Gene Ontology function: GO:0102978 furaneol oxidoreductase activity
Cross-references: MetaCyc RXN-9563; KEGG R10593
Rhea entry RHEA:39111.
